Receptor: CHRNA3+CHRNB4+CHRNA5
Organism: Homo sapiens

Ligands in cell-cell communication lists:
1. Acetylcholine (made or released through CHAT): listed by CellPhoneDB v5; Signaling by Acetylcholine; ligand-receptor